photosystem II PsbX protein
KEGG ortholog K02722
Symbol: psbX

Pathways
Photosynthesis (map00195)
Metabolic pathways (map01100)

Functional classification
KEGG Orthology (KO) > Brite Hierarchies > Protein families: metabolism > Photosynthesis proteins
Photosynthesis proteins > Photosystem and electron transport system > Photosystem II (P680 chlorophyll a) [OT] > Other subunits in cyanobacteria

Genes in model organisms
Synechocystis sp. PCC 6803: psbX

References
Katoh H and Ikeuchi M. Targeted disruption of psbX and biochemical characterization of photosystem II complex in the thermophilic cyanobacterium Synechococcus elongatus. Plant Cell Physiol 42:179-88 (2001) doi:10.1093/pcp/pce024
Funk C. Functional analysis of the PsbX protein by deletion of the corresponding gene in Synechocystis sp. PCC 6803. Plant Mol Biol 44:815-27 (2000) PMID:11202442 [Synechocystis]
